Curated chemical-gene interactions, Comparative Toxicogenomics Database
Organism: Homo sapiens

The compound results in increased expression of:
- ABCB1, CYP3A4, UGT1A1 (PMID 15269186)

Interactions in context:
- the compound inhibits the reaction [CYP3A4 protein results in increased hydroxylation of Testosterone] (PMID 31102695)
- the compound inhibits the reaction [CYP3A4 protein results in increased oxidation of Lithocholic Acid] (PMID 31102695)
- CYP3A5 gene polymorphism affects the susceptibility to the compound (PMID 31102695)
- the compound inhibits the reaction [CYP3A5 protein results in increased hydroxylation of Testosterone] (PMID 31102695)
- the compound inhibits the reaction [CYP3A5 protein results in increased oxidation of Lithocholic Acid] (PMID 31102695)
- GSTM1 gene polymorphism affects the susceptibility to [Ascorbic Acid co-treated with the compound] (PMID 15668500)
- the compound inhibits the reaction [NR1I2 protein binds to NCOR1 protein] (PMID 15269186)
- the compound binds to and results in increased activity of NR1I2 protein (PMID 15269186)

Effects on cell and tissue processes:
- the compound results in decreased androgen catabolic process, in Microsomes, Liver (PMID 31102695)
- the compound results in decreased androgen catabolic process, in Intestines, Microsomes (PMID 31102695)
- [the compound results in decreased androgen catabolic process] which results in increased hydroxylation of Testosterone, in Microsomes, Liver (PMID 31102695)
- [the compound results in decreased androgen catabolic process] which results in increased hydroxylation of Testosterone, in Intestines, Microsomes (PMID 31102695)
- the compound results in decreased bile acid catabolic process, in Microsomes, Liver (PMID 31102695)
- the compound results in decreased bile acid catabolic process, in Intestines, Microsomes (PMID 31102695)
- [the compound results in decreased bile acid catabolic process] which results in increased oxidation of Lithocholic Acid, in Microsomes, Liver (PMID 31102695)
- [the compound results in decreased bile acid catabolic process] which results in increased oxidation of Lithocholic Acid, in Intestines, Microsomes (PMID 31102695)
- the compound results in decreased cell population proliferation, in Prostate, Cell Line, Tumor (PMID 15753178)
- [Galactosamine results in increased vitamin E metabolic process] which results in increased abundance of the compound, in Hepatocytes, Cells, Cultured (PMID 17936189)

Compound: tocotrienol, alpha (MeSH C082032)
